Candidate Homo sapiens genes, from OCR of the figure and alias matching: LIPA, AIR, BAX, POR, CIT
Candidate Mus musculus genes, from OCR of the figure and alias matching: tu, Lipa, pl, cla, Bax, Por, Cit

Caption: The modified NAFLD pathogenesis map showing epigenetic regulatory signatures in steatosis and NASH. (A) Predicted NAFLD pathogenesis genes targeted by differentially expressed miRNAs in the group of patients with steatosis are highlighted; (B) Predicted NAFLD pathogenesis genes targeted by differentially expressed miRNAs in the group of patients with NASH are highlighted. Pink—genes targeted by downregulated miRNAs; light blue—genes targeted by upregulated miRNAs; purple—genes targeted by both up- and downregulated miRNAs. The pathway was imported from WikiPathways.
Paper: Analysis of miRNAs Profiles in Serum of Patients With Steatosis and Steatohepatitis. Maria Vulf, et al. Front Cell Dev Biol. 2021;9:736677. PMC8458751, F7
Pathway figure: Analysis of miRNAs Profiles in Serum of Patients With Steatosis and Steatohepatitis
